Motilin
Type: small molecule
Organism: Homo sapiens
Identifier: CHEBI:80269

Targets:
Motilin (small molecule) up-regulates the activity of MLNR by chemical activation. PMID 31160049